Schematics of the (h)GSH biosynthetic pathway
Thiol-based redox signaling in the nitrogen-fixing symbiosis. Pierre Frendo, et al. Front Plant Sci. 2013;4:376. PMC3783977, FIGURE 1

Schematics of the (h)GSH biosynthetic pathway. Depicted are also the enzymes forming the cysteine synthase complex, namely, serine acetyltransferase (SAT) and O-acetylserine(thiol)lyase (OASTL), as well as those involved in phytochelatin (PCn) and homophytochelatin (hPCn) synthesis. For the γECS enzyme, the redox switch is drawn as an equilibrium between the more active (oxidized) dimeric form and the less active (reduced) monomeric form. Other abbreviations not used in the text: O-Ac-Ser, O-acetylserine; γGlu-Cys, γ-glutamylcysteine.
